Text mining of the figure suggests these Homo sapiens genes: ARNT, HIF1A, ESR2, AHR

Caption: Model for the Proposed Mechanism of the Antiestrogenic Effects of TCDD and HypoxiaTranscriptional activity of the ERs, particularly of ERβ, is enhanced by the presence of ARNT. Activation of the AhR or HIF-1α signaling pathway leads to reduction of ARNT available for ER and thus to decreased ER function.
Paper: The Transcription Factor Aryl Hydrocarbon Receptor Nuclear Translocator Functions as an Estrogen Receptor β-Selective Coactivator, and Its Recruitment to Alternative Pathways Mediates Antiestrogenic Effects of Dioxin. Joëlle Rüegg, et al. Mol Endocrinol.  February 1, 2008;22(2):304-316. PMC5419643, Fig. 8
Pathway figure: Model for the Proposed Mechanism of the Antiestrogenic Effects of TCDD and HypoxiaTranscriptional activity of the ERs, particularly of ERB, is enhanced by the presence of ARNT
